Regulated entity: RXFP1
Type: protein
Organism: Homo sapiens
Identifier: Q9HBX9
Protein name: Relaxin receptor 1

Curated causal relations that act on it:
RLN2 (Prorelaxin H2) up-regulates RXFP1 by binding.
  Evidence (PMID 11809971; Homo sapiens, brain): Lgr7 and lgr8, are capable of mediating the action of relaxin through an adenosine 3',5'-monophosphate (camp)-dependent pathway